Regulon: SMc04260 regulon
Organism: Mesorhizobium loti MAFF303099
Source: RegPrecise 3
Regulator type: Transcription factor
Regulation mode: repressor
Size: 7 genes in 2 operons
Method: comparative genomics reconstruction; positions are relative to the first gene's start codon
Biological process: Sugar utilization
Regulator family: LacI
Regulator locus tag: mlr3320
Regulog: SMc04260 - Rhizobiales

Regulated operons:
- SMc04260. Site: AATCTGTAACGTTTCAGTAT at -116 (score 5.7). Genes: SMc04260 (mlr3320): Transcriptional regulator, LacI family.
- SMc04259-SMc04258-SMc04257-SMc04256-COG1082-COG0673. Site: AATCTGTAACGTTTCAGATT at -35 (score 5.6). Genes: SMc04259 (mll3319): Sugar ABC transporter, substrate-binding protein; SMc04258 (mll3316): Sugar ABC transporter, inner membrane protein; SMc04257 (mll3315): Sugar ABC transporter, inner membrane protein; SMc04256 (mll3314): Sugar ABC transporter, ATP-binding protein; COG1082 (mll3313): Sugar phosphate isomerases/epimerases; COG0673 (mll3311): Predicted dehydrogenases and related proteins.
